Sema7a (MGI:MGI:1306826)
GO-CAM causal activity model. Organism: Mus musculus.

Annotated activities:
- Sema7a acts causally upstream of or within positive regulation of protein phosphorylation [direct assay: PMID 12879062]
- Sema7a acts causally upstream of or within olfactory lobe development (occurs in olfactory tract) [direct assay: PMID 12879062]
- Sema7a acts causally upstream of or within neuron projection development (occurs in olfactory tract) [mutant phenotype: PMID 12879062]
- Sema7a acts causally upstream of or within positive regulation of axon extension [direct assay: PMID 12879062]
- Sema7a acts causally upstream of or within axon extension (occurs in main olfactory bulb) [genetic interaction: PMID 12879062]